N-acetyl-L-arginine
Gallus gallus, Comparative Toxicogenomics Database, MeSH C000015

Effects on cell and tissue processes:
- [Thiram affects amino acid metabolic process] which results in decreased abundance of N-acetyl-L-arginine, in Heart (PMID 36288636)
